Organism: Bos taurus
Type: enzyme
EC: 3.1.2.12
General function: Involved in carboxylesterase activity
Specific function: Serine hydrolase involved in the detoxification of formaldehyde.

Associated metabolites
Glutathione; Formic acid; S-Formylglutathione

Protein: S-formylglutathione hydrolase (gene ESD, UniProt Q08E20, BMDBP00117)